Organism: Homo sapiens
Source: CORUM
Cell line: human primary CD4+CD25+ T cells, HEK293 cells
Purification: coimmunoprecipitation; western blot; flag tag
Reference: PMID 17360565

Subunits (3):
- FOXP3 (forkhead box P3): Forkhead box protein P3
- HDAC7 (histone deacetylase 7): Histone deacetylase 7
- KAT5 (lysine acetyltransferase 5): Histone acetyltransferase KAT5

Complex: FOXP3-HDAC7-KAT5 complex
The forkhead family protein FOXP3 acts as a repressor of transcription and is both an essential and sufficient regulator of the development and function of regulatory T cells. Transcriptional repression by FOXP3 involves a histone acetyltransferase-deacetylase complex that includes histone acetyltransferase TIP60 (Tat-interactive protein, 60 kDa) and class II histone deacetylases HDAC7 and HDAC9. TIP60 is an essential subunit of the FOXP3 repression complex, and the HAT enzymatic activity of TIP60 plays an important defining role in repression mediated by the FOXP3 complex. The N-terminal 106-190 aa of FOXP3 are required for TIP60-FOXP3, HDAC7-FOXP3 association, as well as for the transcriptional repression of FOXP3 via its forkhead domain (PMID: 17360565).
Synonyms: FOXP3-HDAC7-TIP60 complex
Functions: histone acetyltransferase activity; histone deacetylase activity; transcription repressor complex; histone acetyltransferase binding; histone deacetylase binding; regulatory T cell differentiation
Disease: Histone acetylation and histone deacetylation affect chromatin remodeling during T cell development and differentiation. HAT and HDAC abnormalities have been associated with leukemia, diabetes and other diseases of the immune system (PMID: 17360565).
